Possible Homo sapiens genes, matched automatically to the figure's text: GRIN1, GRIN2A, GRIN2B, GRIN2C, GRIN2D, GRIN3A, GRIN3B, DLG4, NOS1, EIF2AK1, EIF2B1, EIF2B4, EIF2B3, EIF2B2, EIF2B5, EIF2S2, ELF2, EIF2S1, EIF2S3, MTG1, SLC29A1

Caption: Glutamate binds NMDAR that allows a flow of Ca2+ making nNOS to produce NO. NO activates HRI that phosphorylates eIF2α, and its phosphorylation induces a global arrest of the cell protein translation but allows the translation of these mRNAs bearing several AUGs in its 5′UTR such as GluN2B mRNA.
Paper: Glutamatergic stimulation induces GluN2B translation by the nitric oxide-Heme-Regulated eIF2α kinase in cortical neurons. Eva Ramos-Fernández, et al. Oncotarget. 2016 Sep 13;7(37):58876-58892. PMC5312282, F8
Pathway figure: Glutamatergic stimulation induces GluN2B translation by the nitric oxide-Heme-Regulated eIF2A kinase in cortical neurons
